Regulon: RspR regulon
Species: Serratia proteamaculans 568
Database: RegPrecise 3
Biological process: L-gulonate utilization
Effector: L-gulonate; D-mannonate
Regulator family: GntR/Others
Regulator locus tag: Spro_3567
Regulog: RspR - Enterobacteriales
Regulator type: Transcription factor
Regulation mode: repressor
Size: 5 genes in 1 operons
Method: comparative genomics reconstruction; positions are relative to the first gene's start codon

Regulated operons:
Operon rspA-rspB-rspC-rspD-rspR
  Site: CATACTTGTATGGTAGTTAG at -74 (score 5.3)
  rspA (Spro_3563): D-mannonate dehydratase (EC 4.2.1.8), COG4948 family
  rspB (Spro_3564): L-gulonate dehydrogenase, COG1063 family
  rspC (Spro_3565): Putative gulonate transporter, MFS superfamily, COG2271 family
  rspD (Spro_3566): D-mannonate oxidoreductase (EC 1.1.1.57)
  rspR (Spro_3567): Transcriptional regulator for L-gulonate utilization, GntR family
